methylgallate degradation

6 reactions in ModelSEED biochemistry, ordered through shared intermediates.

1. 4-carboxy-4-hydroxy-2-oxoadipate oxaloacetate-lyase (pyruvate-forming) (rxn00255): 4-Carboxy-4-hydroxy-2-oxoadipate <=> Pyruvate + Oxaloacetate. EC 4.1.3.17; dG'0 3.2 +/- 0.7 kcal/mol (eQuilibrator)
2. oxaloacetate carboxy-lyase (pyruvate-forming) (rxn00162): Oxaloacetate + H+ => CO2 + Pyruvate. EC 1.1.1.38, 1.1.1.40, 4.1.1.112, 4.1.1.3; dG'0 -4.9 +/- 0.9 kcal/mol (Group contribution)
3. 3-O-Methylgallate:oxygen 4,5-oxidoreductase (decyclizing) (rxn02983): O2 + 3-O-Methylgallate => H+ + Methanol + 2-Pyrone-4,6-dicarboxylate. EC 1.13.11.8
4. 2-pyrone-4,6-dicarboxylate hydrolase (rxn23791): H2O + 2-Pyrone-4,6-dicarboxylate => H+ + 4-Oxalomesaconate. EC 3.1.1.57
5. 4-oxalomesaconate keto-enol-isomerase (rxn16552): 4-Oxalomesaconate <=> 4-Carboxy-2-hydroxy-cis,cis-muconate. EC 5.3.2.8, 5.3.3.16; dG'0 3.9 +/- 0.2 kcal/mol (eQuilibrator)
6. R04399 (rxn03050): 4-Carboxy-4-hydroxy-2-oxoadipate <=> H2O + 4-Carboxy-2-hydroxy-cis,cis-muconate. EC 4.2.1.-, 4.2.1.83; dG'0 5.4 +/- 0.5 kcal/mol (eQuilibrator)

Classes: Aromatic Compound Degradation; Degradation/Utilization/Assimilation

Contained in: syringate degradation